ATF3 (activating transcription factor 3)
Homo sapiens, PhosphoSitePlus regulatory sites

Protein type: Transcription factor
UniProt: P18847

Modified sites with a known effect (1):
- K42 sumoylation: ANLTPFVkEELRFAI | process: carcinogenesis, induced; cell growth, induced; transcription, induced; transcription, inhibited | PMID 22991139; 23591848
